Curated chemical-gene interactions, Comparative Toxicogenomics Database
Organism: Rattus norvegicus

Interactions in context:
- the compound promotes the reaction [TRPV1 protein binds to TRPV1 protein] (PMID 11358970)

Compound: olvanil (MeSH C054256)
